RhoA inhibits neural differentiation in murine stem cells through multiple mechanisms
RhoA inhibits neural differentiation in murine stem cells through multiple mechanisms. Junning Yang, et al. Sci Signal. 2016 Jul 26;9(438):ra76-ra76. PMC5241026, F8

Solid lines represent direct regulatory events, whereas dashed lines represent events that either are indirect or have not been shown to be direct.

Automatic matches of the figure's words to Homo sapiens gene names (unchecked): RHOA, RAB3D, SIRT1, RHPN2
